Kinetic measurements of one enzymatic reaction
Spinacia oleracea: dihydroxy-acid dehydratase (EC 4.2.1.9). Source: Conversion of aldonic acids to their corresponding 2-keto-3-deoxy-analogs by the non-carbohydrate enzyme dihydroxy acid dehydratase (DHAD) (PMID 7648198).
  forward direction; tissue leaf; Km(2,3-Dihydroxy-3-methylbutanoate) 0.00048 M, concentration(2,3-Dihydroxy-3-methylbutanoate) 0.0001 to 0.01 M

Reaction: 2,3-Dihydroxy-3-methylbutanoate <-> H2O + alpha-Ketovaline (SABIO-RK)